Dual role of autophagy in acute myeloid leukemia
The dual role of autophagy in acute myeloid leukemia. Wonhyoung Seo, et al. J Hematol Oncol. 2022;15:51. PMC9077970, F1

AML tumorigenesis-induced fusion gene linking autophagy. ATRA increases ALFY protein-mediated autophagic degradation of the PML/RARA protein. ATRA inhibits the mTOR1 signaling pathway and then induces p62-mediated autophagic degradation of PML/RARA. The long non-coding RNA HOTAIRM1 acts as a sponge for the microRNAs, miR-20a/106b and miR-125b, targeting the genes ULK1, E2F1, and DRAM2, which are required for PML/RARA autophagic degradation. In AML with MLL/AF9 translocation, ATG5 protein-dependent autophagy aggravates the disease status. Another fusion protein, AML1-ETO, functions as an oncoprotein through ULK1-mediated autophagy; the enzyme caspase-3 destroys ULK1, inhibiting the autophagy process and tumorigenesis of AML1-ETO

Automatic matches of the figure's words to Homo sapiens gene names (unchecked): DRAM2, E2F1, HOTAIRM1, ATG5
Automatic matches of the figure's words to Mus musculus gene names (unchecked): Dram2, Ulk1, E2f1, Hotairm1, Atg5
